Organism: Escherichia coli K-12
Assembly: Heterotetramer

Components:
magnesium(2+) (CHEBI:18420)
FAD(3-) (CHEBI:57692)
thiamine(1+) diphosphate(3-) (CHEBI:58937)
ilvI (Acetolactate synthase isozyme 3 large subunit, UniProt P00893), 2 copies
ilvH (Acetolactate synthase isozyme 3 small subunit, UniProt P00894), 2 copies

EC: 2.2.1.6
Evidence: biological system reconstruction evidence based on orthology evidence used in manual assertion (ECO:0005544)

Complex: Acetolactate synthase III complex
Complex Portal accession: CPX-3575
Also called: IlvIH complex; AHAS III complex; Acetohydroxyacid synthase III complex

Catalyzes the first step that is common to the biosynthesis of branched-chain amino acids. The reaction involves the irreversible decarboxylation of pyruvate to a bound hydroxyethyl group that then condenses with either a second pyruvate molecule to form 2-acetolactate as the first step in the biosynthesis of valine and leucine. or with 2-ketobutyrate to form 2-aceto-2-hydroxybutyrate as the initial step in the biosynthesis of isoleucine. The AHAS I (CPX-3573) and AHAS III complexes are both sensitive to feedback inhibition by valine, whereas the AHAS II complex (CPX-3570) is not, enabling bacteria expressing this complex to grow in valine-rich conditions.

Properties: FAD appears to be required to maintain the geometry of the active sites in the central beta‐domain of the ilvI molecule.

Gene Ontology: acetolactate synthase activity (GO:0003984); branched-chain amino acid biosynthetic process (GO:0009082); acetolactate synthase complex (GO:0005948)